Relations of Homo sapiens SUMO4 in Comparative Toxicogenomics Database, through Pathway Commons

SUMO4 is affected by (-)-epigallocatechin 3-gallate [PMID 22079256]; Lactic Acid [PMID 30851411]; Licochalcone B [PMID 33647349]; Resveratrol [PMID 23557933]; aflatoxin B1 [PMID 20106945]; benzo[a]pyrene [PMID 20106945, 21632981, 30453624]; capsaicin [PMID 18991268]; ozone [PMID 35430440]; potassium chromate [PMID 22079256]; sunitinib [PMID 31533062]; valproic acid [PMID 23179753].